Inflammation-related pyroptosis, a novel programmed cell death pathway, and its crosstalk with immune therapy in cancer treatment
Inflammation-related pyroptosis, a novel programmed cell death pathway, and its crosstalk with immune therapy in cancer treatment. Sheng-Kai Hsu, et al. Theranostics. 2021;11(18):8813-8835. PMC8419056, F3

Crosstalk in immune responses induced by pyroptotic cell death. Cytokines (e.g., IL-1β and IL-18) and DAMPs (e.g., HMGB1 and ATP) can be released through pyroptotic cell death. IL-1β promotes antigen presentation between dendritic cells and T lymphocytes and drives the differentiation of naïve CD4+ T lymphocytes toward a Th17 phenotype. Castano et al. suggested that IL-1β can inhibit MET in metastatic breast cancer cells by inducing the expression of ZEB1. IL-18 interacts with IL-18 receptors on immune cells, such as NK cells and Th1 cells, further inducing the generation of IFN-γ. In addition, IL-18 reportedly drives NK cells to DC-like cells through the upregulation of MHC-II and costimulatory molecules. IFN-γ exerts several effects on the activation of the immune response: it can block immunosuppressive cytokines, such as TGF-β and IL-10 secreted by Tregs; it can promote the activation and proliferation of cytotoxic T lymphocytes (CTLs) through the upregulation of granzyme B; it can drive naïve CD4+ T lymphocytes toward a Th1 phenotype; and it can upregulate MHC-II molecules on tumor cells. Furthermore, Zhou et al. indicated that IFN-γ upregulates GSDMB in several cancer cell lines, leading to pyroptosis mediated by granzyme A. HMGB1 can upregulate MHC-II molecules on dendritic cells and promote their migration. Moreover, it can induce the secretion of tumor necrosis factor (TNF) from macrophages by interacting with Toll-like receptor 4 (TLR4).

Text mining of the figure suggests these Homo sapiens genes: TNF, TLR4, HMGB1, CD4, NLRP3, NEK7, EGFR, GSDMB, BID
Text mining of the figure suggests these Mus musculus genes: Tnf, Tlr4, Hmgb1, Cd4, Nlrp3, Nek7, Egfr, Bid
